Relations of Homo sapiens ARF1P1 in Comparative Toxicogenomics Database, through Pathway Commons

ARF1P1 is affected by isotretinoin [PMID 20436886].